MNXR205944: reaction in the MetaNetX namespace

Reaction: 3 L-leucine + 2 H2O = 3-methylbutanoate + CO2 + 2 4-methylpentanoate + 3 NH4(+)
Mass and charge balanced.
Compounds:
- L-leucine (MNXM1106761; chebi:57427), C6H13NO2, charge 0, SMILES CC(C)C[C@H]([NH3+])C(=O)[O-]
- H2O (WATER; mnx:WATER), H2O, charge 0, SMILES [H]O[H]
- 3-methylbutanoate (MNXM1137662; chebi:48942), C5H9O2, charge -1, SMILES CC(C)CC(=O)[O-]
- CO2 (MNXM13; chebi:16526), CO2, charge 0, SMILES O=C=O
- 4-methylpentanoate (MNXM57849; chebi:74904), C6H11O2, charge -1, SMILES CC(C)CCC(=O)[O-]
- NH4(+) (MNXM729302; chebi:28938), H4N, charge 1, SMILES [H][N+]([H])([H])[H]

The same reaction in each source database:
- VMH LEUO: 2 Water + 3 L-leucine => 3 Ammonium + Carbon dioxide + Isovalerate, 3-Methylbutanoate + 2 Isocaproate
